EC 2.8.2.39: hydroxyjasmonate sulfotransferase (BRENDA)
MetaCyc pathways: jasmonoyl-L-isoleucine inactivation

Gidda, S.K.; Miersch, O.; Levitin, A.; Schmidt, J.; Wasternack, C.; Varin, L. Biochemical and molecular characterization of a hydroxyjasmonate sulfotransferase from Arabidopsis thaliana (2003), J. Biol. Chem., 278, 17895-17900 .
Organisms: Arabidopsis thaliana
Protein: SOT15 (Q8L5A7)
Substrates and products: 3'-phosphoadenylyl-sulfate + 12-hydroxyjasmonate -> adenosine 3',5'-bisphosphate + 12-sulfooxyjasmonate; enzyme exhibits strict specificity for 11- and 12-hydroxyjasmonate. No substrates are: 12-hydroxyjasmonate methyl ester, cucurbic acid, 7-isocucurbic acid, 6-epicucurbic acid, 6-epi-7-isocucurbic acid, and their methyl esters, prostaglandin E2, arachidonyl alcohol, and 11-eicosenol
KM: 0.001 mM for 3'-phosphoadenylyl-sulfate (pH 7.5, 25°C); 0.01 mM for 12-hydroxyjasmonate (pH 7.5, 25°C); 0.05 mM for 11-hydroxyjasmonate (pH 7.5, 25°C)
Expression: up-regulated (expression is induced by methyljasmonate and 12-hydroxyjasmonate)
Localisation: cytosol
Subunits: x * 41300, calculated
pH optimum: 7.5
pH range: 9.5 (80% of maximum activity)
Cloning: expression in Escherichia coli
Names used: cytosolic sulfotransferase 15; SOT15; ST2A